Organism: Shigella flexneri serotype 5b (strain 8401)

Sub-pathway: D-glucose from alpha,alpha-trehalose
Step 1 of 1: Cytoplasmic trehalase, gene treF (SFV_3570), UniProt Q0SZB4, EC 3.2.1.28
  alpha,alpha-trehalose + H2O = alpha-D-glucose + beta-D-glucose [RHEA:32675]
  Location: Cytoplasm
  Function: Hydrolyzes trehalose to glucose. Could be involved, in cells returning to low osmolarity conditions, in the utilization of the accumulated cytoplasmic trehalose, which was synthesized in response to high osmolarity.
  Evidence for the pathway: by sequence model

Pathway: trehalose degradation (glycan degradation) in Shigella flexneri serotype 5b (strain 8401).
